L-methionine biosynthesis via de novo pathway in Salmonella newport (strain SL254)

Class: Amino-acid biosynthesis

Sub-pathway: L-methionine from L-homocysteine (MetE route)
Step 1 of 1: 5-methyltetrahydropteroyltriglutamate--homocysteine methyltransferase, gene metE (SNSL254_A4244), UniProt B4SZ67, EC 2.1.1.14
  5-methyltetrahydropteroyltri-L-glutamate + L-homocysteine = tetrahydropteroyltri-L-glutamate + L-methionine [RHEA:21196]
  Cofactors: Zn(2+)
  Function: Catalyzes the transfer of a methyl group from 5-methyltetrahydrofolate to homocysteine resulting in methionine formation.
  Evidence for the pathway: by sequence model

Sub-pathway: O-succinyl-L-homoserine from L-homoserine
Step 1 of 1: Homoserine O-succinyltransferase, gene metAS (SNSL254_A4518), UniProt B4T110, EC 2.3.1.46
  L-homoserine + succinyl-CoA = O-succinyl-L-homoserine + CoA [RHEA:22008]
  Location: Cytoplasm
  Function: Transfers a succinyl group from succinyl-CoA to L-homoserine, forming succinyl-L-homoserine.
  Evidence for the pathway: by sequence model
